OptFlux repository model iVS941: Valine, leucine, and isoleucine metabolism
Organism: Methanosarcina acetivorans C2A
14 reactions and 20 genes.
The model file names no subsystems; reactions are grouped by the subsystem or pathway that their identifiers have in BiGG, VMH, KEGG or MetaCyc, so a group may be only a fragment of its pathway.

1. 2 aceto 2 hydroxybutanoate synthase, EC 2.2.1.6
   2 Oxobutanoate + H + Pyruvate → S 2 Aceto 2 hydroxybutanoate + CO2  (cytosol)
   Genes: ilvN or (MA_RS20105 and MA_RS07040) or (MA_RS10205) or MA_RS19755

2. ketol acid reductoisomerase 2 Acetolactate, EC 1.1.1.86
   S 2 Aceto 2 hydroxybutanoate + H + Nicotinamide adenine dinucleotide phosphate reduced ⇌ R 2 3 Dihydroxy 3 methylpentanoate + NADP+  (cytosol)
   Genes: ilvC

3. Dihydroxy acid dehydratase 2 3 dihydroxy 3 methylpentanoate, EC 4.2.1.9
   R 2 3 Dihydroxy 3 methylpentanoate → S 3 Methyl 2 oxopentanoate + H2O  (cytosol)
   Genes: ilvD or ilvD

4. isoleucine transaminase, EC 2.6.1.42
   2 Oxoglutarate + L Isoleucine ⇌ S 3 Methyl 2 oxopentanoate + L Glutamate  (cytosol)
   Genes: ilvE

5. leucine transaminase, EC 2.6.1.42, 2.6.1.6, 2.6.1.67
   2 Oxoglutarate + L Leucine ⇌ 4 Methyl 2 oxopentanoate + L Glutamate  (cytosol)
   Genes: ilvE

6. valine transaminase, EC 2.6.1.42, 2.6.1.6
   2 Oxoglutarate + L Valine ⇌ 3 Methyl 2 oxobutanoate + L Glutamate  (cytosol)
   Genes: ilvE

7. 2 isopropylmalate synthase, EC 2.3.3.13
   3 Methyl 2 oxobutanoate + Acetyl CoA + H2O → 3 Carboxy 3 hydroxy 4 methylpentanoate + CoA + H  (cytosol)
   Genes: MA_RS06370 or MA_RS17445 or MA_RS19760 or MA_RS22265 or MA_RS24085

8. 2 isopropylmalate hydratase, EC 4.2.1.33
   2 Isopropylmaleate + H2O ⇌ 3 Carboxy 3 hydroxy 4 methylpentanoate  (cytosol)
   Genes: MA_RS07220 or (hacA and MA_RS01085) or (hacB) or hacB

9. acetolactate synthase, EC 2.2.1.6
   H + 2 Pyruvate → S 2 Acetolactate + CO2  (cytosol)
   Genes: ilvN or (MA_RS20105 and MA_RS10205) or (MA_RS19755) or (MA_RS07040) or (MA_RS10205) or MA_RS19755

10. ketol acid reductoisomerase 2 3 dihydroxy 3 methylbutanoate, EC 1.1.1.383, 1.1.1.86
   R 2 3 Dihydroxy 3 methylbutanoate + NADP+ ⇌ S 2 Acetolactate + H + Nicotinamide adenine dinucleotide phosphate reduced  (cytosol)
   Genes: ilvC

11. dihydroxy acid dehydratase 2 3 dihydroxy 3 methylbutanoate, EC 4.2.1.9
   R 2 3 Dihydroxy 3 methylbutanoate → 3 Methyl 2 oxobutanoate + H2O  (cytosol)
   Genes: ilvD or ilvD

12. 3 isopropylmalate dehydrogenase, EC 1.1.1.85
   3 Carboxy 2 hydroxy 4 methylpentanoate + NAD+ → 3 Carboxy 4 methyl 2 oxopentanoate + H + Nicotinamide adenine dinucleotide reduced  (cytosol)
   Genes: MA_RS01080 or MA_RS19530 or MA_RS22270

13. 2 Oxo 4 methyl 3 carboxypentanoate decarboxylation, EC 1.1.1.85
   3 Carboxy 4 methyl 2 oxopentanoate + H → 4 Methyl 2 oxopentanoate + CO2  (cytosol)

14. 3 isopropylmalate dehydratase, EC 4.2.1.33
   3 Carboxy 2 hydroxy 4 methylpentanoate ⇌ 2 Isopropylmaleate + H2O  (cytosol)

Genes: ilvN, MA_RS20105, MA_RS07040, MA_RS10205, MA_RS19755, ilvD, ilvE, MA_RS01080, MA_RS19530, MA_RS22270, MA_RS07220, hacA, MA_RS01085, hacB, MA_RS06370, MA_RS17445, MA_RS19760, MA_RS22265, MA_RS24085, ilvC